# ip6k2, inositol hexaphosphate kinase 2 (Danio rerio)

Lipid-related gene in the LIPID MAPS Proteome Database (LMP011533). Gene ID 322041. UniProt Q6PBN6.

Synonyms: ihpk2; cb1087; wu:fb47g07; wu:fi24d03
GO function: inositol-1,4,5-trisphosphate 3-kinase activity (IEA)
GO process: positive regulation of smoothened signaling pathway (IMP); signal transduction downstream of smoothened (IMP)
Domains: Inositol polyphosphate kinase